Regulator: VHL
Type: protein
Organism: Homo sapiens
Identifier: P40337
Protein name: von Hippel-Lindau disease tumor suppressor

Targets:
- VHL stabilizes TP53 by binding. PMID 16678111
- VHL down-regulates the activity of CARD9 by binding. PMID 17936701
- VHL is a component of VCB-Cul2 (complex). PMID 11574546
- VHL increases the expression of CDKN1C by transcriptional regulation (indirect). PMID 15824735
- VHL increases the expression of DAB2 by transcriptional regulation (indirect). PMID 15824735
- VHL increases the expression of SPARC by transcriptional regulation (indirect). PMID 15824735
- VHL represses the expression of KLF10 by transcriptional regulation (indirect). PMID 18359287
- VHL down-regulates HIF-1 complex (complex) by ubiquitination. PMID 10944113
- VHL destabilizes IREB2 by ubiquitination. PMID 15777842